# Cytochrome b (UniProt Q3S254, BMDBP01524)

Organism: Bos taurus
Type: enzyme
General function: Energy production and conversion
Specific function: Component of the ubiquinol-cytochrome c reductase complex (complex III or cytochrome b-c1 complex) that is part of the mitochondrial respiratory chain. The b-c1 complex mediates electron transfer from ubiquinol to cytochrome c. Contributes to the generation of a proton gradient across the mitochondrial membrane that is then used for ATP synthesis.

## Associated metabolites
Heme